Clove (JP18)
KEGG drug D03570
Also called: Powdered clove (JP18)

Properties:
- Source: Syzygium aromaticum
- Component: Eugenol, Acetyleugenol, Chavicol, alpha-Caryophyllene, beta-Caryophyllene, Humulene, Stigmasterol, Sitosterol, Campesterol glucoside, Eugenoside I, II, Eugeniin, 1-Desgalloyleugeniin, 2-Desgalloyleugeniin, Higenamine, Rhamnetin, Kaempferol, Oleanolic acid, Tannin, wax, Furfural, Vanillin, Isoeugenitin, Isoeugenitol, Carophylla-4(12),8(13)-dien-5beta-ol, Carophylla-3,8(13)-dien-5alpha-ol, Methyl 2alpha-hydroxyoleanoate

Efficacy:
- Analgesic, Anesthetic (local), Antiviral

Classification:
- Therapeutic category of drugs in Japan > 5  Crude drugs and Chinese medicine formulations > 51  Crude drugs > 510  Crude drugs > 5100  Crude drugs
- Classification of Japanese OTC drugs > Agents for digestive organs > 11 Stomachics
- Classification of Japanese OTC drugs > Agents for digestive organs > 16 Antidiarrheals
- Risk category of Japanese OTC drugs > Third-class OTC drugs > Crude drugs > Clove
- Traditional Chinese Medicine in Japan > Crude drugs > Drugs for warming the interior > Drugs for warming the interior
- Crude drugs > Dicot plants: rosids > Myrtaceae (myrtle family)
- Drugs listed in the Japanese Pharmacopoeia > Crude drugs

Comment:
- Myrtaceae (myrtle family) Clove flower bud
- Major component: Eugeniin
- Therapeutic category: 5100
- Product: D03570<JP>

Cross-references:
- CAS: 8000-34-8
- PubChem: 17397686
